Flavonoids
Mus musculus, Comparative Toxicogenomics Database, MeSH D005419

Flavonoids results in increased activity of protein:
- Casp3, Casp9 (PMID 24036141)

Interactions in context:
- Flavonoids inhibits the reaction [bisphenol A results in decreased expression of 3BHSD mRNA] (PMID 39239657)
- Flavonoids inhibits the reaction [bisphenol A results in decreased expression of 3BHSD protein] (PMID 39239657)
- Flavonoids inhibits the reaction [Carbon Tetrachloride results in increased expression of BAK1 protein] (PMID 23279844)
- Flavonoids inhibits the reaction [Carbon Tetrachloride results in increased expression of BAX mRNA] (PMID 23279844)
- Flavonoids inhibits the reaction [Carbon Tetrachloride results in decreased expression of BCL2 mRNA] (PMID 23279844)
- Flavonoids inhibits the reaction [Carbon Tetrachloride results in increased expression of CASP3 protein] (PMID 23279844)
- Flavonoids inhibits the reaction [bisphenol A results in decreased activity of CAT protein] (PMID 36966614)
- Flavonoids inhibits the reaction [Carbon Tetrachloride results in decreased activity of CAT protein] (PMID 23279844)
- Flavonoids inhibits the reaction [bisphenol A results in decreased expression of CYP11A1 mRNA] (PMID 36966614, 39239657)
- Flavonoids inhibits the reaction [bisphenol A results in decreased expression of CYP11A1 protein] (PMID 39239657)
- Flavonoids inhibits the reaction [Cyclophosphamide results in decreased expression of CYP11A1 mRNA] (PMID 39239657)
- Flavonoids inhibits the reaction [Cyclophosphamide results in decreased expression of CYP11A1 protein] (PMID 39239657)
- Flavonoids inhibits the reaction [bisphenol A results in decreased expression of CYP17A1 mRNA] (PMID 39239657)
- Flavonoids inhibits the reaction [bisphenol A results in decreased expression of CYP17A1 protein] (PMID 39239657)
- Flavonoids inhibits the reaction [Cyclophosphamide results in decreased expression of CYP17A1 protein] (PMID 39239657)
- Flavonoids inhibits the reaction [Carbon Tetrachloride results in increased expression of CYP2E1 protein] (PMID 23279844)
- Flavonoids inhibits the reaction [bisphenol A results in decreased expression of ESR1 mRNA] (PMID 36966614)
- Flavonoids inhibits the reaction [bisphenol A results in increased expression of ESR2 mRNA] (PMID 36966614)
- Flavonoids inhibits the reaction [Carbon Tetrachloride results in increased expression of FAS mRNA] (PMID 23279844)
- Flavonoids inhibits the reaction [Carbon Tetrachloride results in increased expression of FASL mRNA] (PMID 23279844)
- Flavonoids inhibits the reaction [Cyclophosphamide results in decreased secretion of GNRH1 protein] (PMID 39239657)
- Flavonoids inhibits the reaction [Cyclophosphamide results in decreased expression of HSD3B mRNA] (PMID 39239657)
- Flavonoids inhibits the reaction [Cyclophosphamide results in decreased expression of HSD3B protein] (PMID 39239657)
- Flavonoids inhibits the reaction [lipopolysaccharide, E coli O55-B5 results in increased expression of IL6 mRNA] (PMID 36958387)
- Flavonoids inhibits the reaction [lipopolysaccharide, E coli O55-B5 results in increased expression of ISG15 mRNA] (PMID 36958387)
- Flavonoids inhibits the reaction [Carbon Tetrachloride results in increased expression of NOS2 protein] (PMID 23279844)
- Flavonoids inhibits the reaction [bisphenol A results in decreased expression of STAR mRNA] (PMID 36966614, 39239657)
- Flavonoids inhibits the reaction [bisphenol A results in decreased expression of STAR protein] (PMID 39239657)
- Flavonoids inhibits the reaction [Cyclophosphamide results in decreased expression of STAR mRNA] (PMID 39239657)
- Flavonoids inhibits the reaction [Cyclophosphamide results in decreased expression of STAR protein] (PMID 39239657)
- Flavonoids inhibits the reaction [Carbon Tetrachloride results in increased expression of TNF mRNA] (PMID 23279844)
- Flavonoids inhibits the reaction [lipopolysaccharide, E coli O55-B5 results in increased expression of TNF mRNA] (PMID 36958387)

Effects on cell and tissue processes:
- Flavonoids inhibits the reaction [Carbon Tetrachloride results in increased apoptotic DNA fragmentation], in Liver (PMID 23279844)
- Flavonoids inhibits the reaction [bisphenol A results in increased apoptotic process], in Spermatozoa (PMID 36966614)
- Flavonoids results in increased apoptotic process, in Liver, Cell Line, Tumor (PMID 24036141)
- Flavonoids inhibits the reaction [Carbon Tetrachloride results in increased aspartate catabolic process], in Serum (PMID 23279844)
- Flavonoids results in decreased cell population proliferation, in Liver, Cell Line, Tumor (PMID 24036141)
- Flavonoids results in decreased cellular metabolic process, in Prostate, Cell Line, Tumor (PMID 37167442)
- Flavonoids inhibits the reaction [[bisphenol A results in increased detection of oxidative stress] which results in increased abundance of Malondialdehyde], in Spermatozoa (PMID 36966614)
- Flavonoids inhibits the reaction [Cyclophosphamide results in decreased fructose biosynthetic process], in Semen (PMID 39239657)
- Flavonoids inhibits the reaction [[bisphenol A affects glutathione metabolic process] which results in decreased abundance of Glutathione], in Spermatozoa (PMID 36966614)
- Flavonoids inhibits the reaction [Carbon Tetrachloride affects glutathione metabolic process], in Liver (PMID 23279844)
- Flavonoids results in decreased I-kappaB kinase/NF-kappaB signaling, in Liver, Cell Line, Tumor (PMID 24036141)
- Flavonoids inhibits the reaction [Carbon Tetrachloride affects inflammatory response], in Liver (PMID 23279844)
- Flavonoids inhibits the reaction [Carbon Tetrachloride results in increased L-alanine catabolic process, by transamination], in Serum (PMID 23279844)
- Flavonoids inhibits the reaction [[bisphenol A results in decreased mitochondrion organization] which results in decreased mitochondrial chromosome], in Spermatozoa, Mitochondria (PMID 36966614)
- Flavonoids inhibits the reaction [Carbon Tetrachloride affects negative regulation of catalase activity], in Liver (PMID 23279844)
- Flavonoids inhibits the reaction [Cyclophosphamide results in increased negative regulation of estradiol secretion], in Blood, Serum (PMID 39239657)
- Flavonoids inhibits the reaction [Cyclophosphamide results in increased negative regulation of follicle-stimulating hormone secretion], in Blood, Serum (PMID 39239657)
- Flavonoids inhibits the reaction [bisphenol A results in increased negative regulation of luteinizing hormone secretion], in Testis, Leydig Cells, Cell Line (PMID 39239657)
- Flavonoids inhibits the reaction [Carbon Tetrachloride affects negative regulation of superoxide dismutase activity], in Liver (PMID 23279844)
- Flavonoids inhibits the reaction [bisphenol A results in increased negative regulation of testosterone biosynthetic process], in Testis, Leydig Cells, Cell Line (PMID 39239657)
- Flavonoids inhibits the reaction [bisphenol A results in increased negative regulation of testosterone secretion], in Testis, Leydig Cells, Cell Line (PMID 39239657)
- Flavonoids inhibits the reaction [Cyclophosphamide results in increased negative regulation of testosterone secretion], in Blood, Serum (PMID 39239657)
- Flavonoids inhibits the reaction [[bisphenol A affects reactive oxygen species metabolic process] which results in increased abundance of Reactive Oxygen Species], in Spermatozoa (PMID 36966614)
- Flavonoids inhibits the reaction [bisphenol A affects regulation of mitochondrial membrane potential], in Spermatozoa, Mitochondria (PMID 36966614)
- Flavonoids inhibits the reaction [Carbon Tetrachloride results in increased regulation of mitochondrial membrane potential], in Liver (PMID 23279844)
- Flavonoids inhibits the reaction [Carbon Tetrachloride affects response to oxidative stress], in Liver (PMID 23279844)
- Flavonoids inhibits the reaction [Carbon Tetrachloride affects response to toxic substance], in Liver (PMID 23279844)
- Flavonoids inhibits the reaction [bisphenol A results in decreased sperm motility], in Epididymis (PMID 36966614)
- Flavonoids inhibits the reaction [bisphenol A results in decreased superoxide dismutase activity], in Spermatozoa (PMID 36966614)
- Flavonoids inhibits the reaction [bisphenol A affects telomere maintenance], in Spermatozoa (PMID 36966614)
